SEED subsystem: Glycerol and Glycerol-3-phosphate Uptake and Utilization

Glycerol-3-phosphate is an important intermediate both in glycolysis and in phospholipid biosynthesis.
Glycerol uptake in bacteria is mediated by the glycerol diffusion facilitator, an integral membrane protein catalyzing the rapid equilibration of concentration gradients of glycerol across the cytoplasmic membrane. Intracellular glycerol is converted to Glycerol-3-Phosphate (G3P) by the enzyme glycerol kinase that uses ATP as phosphoryl donor. Glycerol-3-P is not a substrate of the glycerol diffusion facilitator and thus remains in the cell, where it is further metabolized. As a result, the driving force for the uptake of glycerol is generated by the phosphorylation of glycerol by glycerol kinase.
In addition, many organisms possess two systems the salvage of glycerophosphoryl diesters, the Glp system and the Ugp system.
The Ugp and the GlpT transport systems, both of which can transport G3P against the concentration gradient, are well adapted to the two different physiological situations:
a) phosphate starvation;
b) the availability of glycerol and glycerol-containing compounds as a carbon source.

======== VARIANT CODES: =================

Vaiants 1, 2 or 3 - digit before dot shows how many Glycerol uptake systems the organism possesses one (1), two (2) or three(3).

Digits after dot show what kind of transport is available:
1 for GlpF - Glycerol uptake facilitator protein,
2 for GlpT transport system,
3 for Ugp transport system.

Variant 7 - no uptake systems known, but just utilization of intracellular glycerol and glycerol-3-P(G3P) to glyceron phosphate (GAP) -like in all Shewanellas (except Shewanella putrefaciens CN-32)

======Examples: =============

Code 3.123 for Escherichia coli K12 - means that all three transport system are available in this organism.

Code 2.12 for Bacillus subtilis - shows that there are two glycerol transport systems: Glycerol uptake facilitator protein and GlpT transport system.

====== Glp system:=====

When used as a carbon source, G3P is taken up exclusively by the GlpT transport system. This system is part of the glp regulon, a number of proteins whose genes are transcribed in response to the presence of glycerol and G3P in the medium and which are geared for the uptake and the metabolism of glycerol, G3P, and glycerol phosphoryl diesters. GlpT and all of the other glp-encoded proteins are under the control of GlpR, the repressor of the system, with G3P as the effective inducer.
The GlpT transport system can function in two modes:
In the exchange mode, G3P is taken up in exchange with internal Pi. Uptake of G3P without Pi exchange is essentially by proton symport. Under these conditions, GlpT-mediated uptake of G3P can serve as the sole source of Pi. The GlpT permease is a tightly membrane-bound oligomeric complex of identical polypeptide subunits.
In the Glp system, the glpQ gene encodes a periplasmic glycerophosphoryl diester phosphodiesterase (periplasmic GDP) which hydrolyzes deacylated phospholipids to an alcohol plus Glycerol-3-P. The Glycerol-3-P is then transported into the cell by the GlpT transporter. Periplasmic GDP is specific for the glycerophospho- moiety of the substrate, while the alcohol can be any one of several alcohols. This provides the cell with the capability of channeling a wide variety of glycerophosphodiesters into the glpQT-encoded dissimilatory system.

==== Ugp (uptake of glycerol phosphate) system:==========

Internal glycerophosphodiesters are not substrates of the cytoplasmic GDP.

In E. coli glycerol-3-P can be further metabolized to dihydroxyacetone phosphate (DHAP) by either of two membrane-bound enzymes, depending on the growth conditions. The presumed role of this process is the salvage of glycerol and glycerol phosphates generated by the breakdown of phospholipids and triacylglycerol.


====Aerobic and anaerobic glycerol-3-P dehydrogenases: =============


==== Divergence of glpD and glpO genes( roles GlpD and GlpO): ==============================

There are actually two enzymes very close structurally (and functionally) - they are the products of glpD and glpO genes:" the GlpO sequence is 30-43% identical to those of the alpha-glycerophosphate dehydrogenases (GlpDs) from mitochondrial and bacterial sources"(see Ref.4), but they produse different reactions:

Aerobic glycerol-3-phosphate dehydrogenase (EC 1.1.99.5)- glpD gene product – reaction R00848: sn-Glycerol 3-phosphate + FAD <=> Glycerone phosphate + FADH2
and
Alpha-glycerophosphate oxidase (EC 1.1.3.21) – glpO gene product
with a reaction R00846:
sn-Glycerol 3-phosphate + Oxygen <=> Glycerone phosphate + H2O2.
From Ref.4:
“The FAD-dependent alpha-glycerophosphate oxidase (GlpO) from Enterococcus casseliflavus and Streptococcus sp. was originally studied as a soluble flavoprotein oxidase; surprisingly, the GlpO sequence is 30-43% identical to those of the alpha-glycerophosphate dehydrogenases (GlpDs) from mitochondrial and bacterial sources."
=================================================

There are 2 isozymes of glycerophosphoryl diester phosphodiesterase in E.coli: a periplasmic isozyme (glpQ) and a cytosolic isozyme (ugpQ).

------=============OBSERVATIONS=======================

I included in this SS a Conservative protein of unknown function(DUF482)- COGs COG3146 - because it's in very strong cluster with major enzyme of this pathway UdpQ - Glycerophosphoryl diester phosphodiesterase (EC 3.1.4.46). For af example see the genomes :
Bru.mel.,Bru.abo.bi, Bru.abo., Bru.sui.13, Mes.lot.MA, Mes.sp.BNC, Agr.tum.st, Agr.tum.st, Rhi.leg.bv, Sin.mel., Rho.sph..
Same story with YjgF -Putative translation initiation inhibitor, yjgF family

**************REFERENSES:*******************

1. Lemieux MJ, Huang Y, Wang DN. Glycerol-3-phosphate transporter of Escherichia coli: structure, function and regulation. Res Microbiol. 2004 Oct;155(8):623-9. Review.
PMID: 15380549

2. Danilova LV, Gel'fand MS, Liubetskii VA, Laikova ON. Computer analysis of regulating metabolism of glycerol-3-phosphate in proteobacteria genome. Mol Biol (Mosk).
2003 Sep-Oct; 37(5):843-9. PMID: 14593921

3. Brzoska P, Rimmele M, Brzostek K, Boos W. The pho regulon-dependent Ugp uptake system for glycerol-3-phosphate in Escherichia coli is trans inhibited by Pi. J Bacteriol. 1994 Jan;176(1):15-20. PMID: 8282692;

4. Colussi T, Parsonage D, Boles W, Matsuoka T, Mallett TC, Karplus PA, Claiborne A. Structure of alpha-glycerophosphate oxidase from Streptococcus sp.: a template for the mitochondrial alpha-glycerophosphate dehydrogenase. Biochemistry. 2008 Jan 22;47(3):965-77. PMID: 18154320.

5. Joseph B, Mertins S, Stoll R, Schär J, Umesha KR, Luo Q, Müller-Altrock S, Goebel W. Glycerol metabolism and PrfA activity in Listeria monocytogenes. J Bacteriol. 2008 Aug;190(15):5412-30.PMID: 18502850




ScenarioInput CompoundsOutput CompoundsPaint on MapStatus in 240292.3



Glycerophospholipid metabolism (link to KEGG)Glycerolipid metabolism (link to KEGG)Reactions not in Maps 
ReactionReactantsProductsIn ScenariosIn Organism

Literature:
The pho regulon-dependent Ugp uptake system for glycerol-3-phosphate in Escherichia coli is trans inhibited by Pi. Brzoska P Journal of bacteriology 1994 Jan, PMID 8282692
[Computer analysis of regulating metabolism of glycerol-3-phosphate in proteobacteria genome]. Danilova LV Molekuliarnaia biologiia 2003 Sep-Oct14593921
Glycerol metabolism and PrfA activity in Listeria monocytogenes. Joseph B Journal of bacteriology 2008 Aug, PMID 18502850
Glycerol-3-phosphate transporter of Escherichia coli: structure, function and regulation. Lemieux MJ Research in microbiology 2004 Oct, PMID 15380549